Left side:
- 1-hexadecanoylglycerol [1-monopalmitoylglycerol]: CHEBI:69081; formula C19H38O4, charge 0; SMILES CCCCCCCCCCCCCCCC(=O)OCC(O)CO
- (9Z)-octadecenoyl-CoA [oleoyl-CoA(4−)]: CHEBI:57387; formula C39H64N7O17P3S, charge -4; SMILES CCCCCCCC/C=C\CCCCCCCC(=O)SCCNC(=O)CCNC(=O)[C@H](O)C(C)(C)COP(=O)([O-])OP(=O)([O-])OC[C@H]1O[C@@H](n2cnc3c(N)ncnc32)[C@H](O)[C@@H]1OP(=O)([O-])[O-]
Right side:
- 1-hexadecanoyl-2-(9Z-octadecenoyl)-glycerol [1-palmitoyl-2-oleoylglycerol]: CHEBI:75585; formula C37H70O5, charge 0; SMILES CCCCCCCC/C=C\CCCCCCCC(=O)OC(CO)COC(=O)CCCCCCCCCCCCCCC
- CoA [coenzyme A(4−)]: CHEBI:57287; formula C21H32N7O16P3S, charge -4; SMILES CC(C)(COP(=O)([O-])OP(=O)([O-])OC[C@H]1O[C@@H](n2cnc3c(N)ncnc32)[C@H](O)[C@@H]1OP(=O)([O-])[O-])[C@@H](O)C(=O)NCCC(=O)NCCS
Reaction SMILES (left to right): CCCCCCCCCCCCCCCC(=O)OCC(O)CO.CCCCCCCC/C=C\CCCCCCCC(=O)SCCNC(=O)CCNC(=O)[C@H](O)C(C)(C)COP(=O)([O-])OP(=O)([O-])OC[C@H]1O[C@@H](N2C=NC3=C2N=CN=C3N)[C@H](O)[C@@H]1OP(=O)([O-])[O-]>>CCCCCCCC/C=C\CCCCCCCC(=O)OC(CO)COC(=O)CCCCCCCCCCCCCCC.CC(C)(COP(=O)([O-])OP(=O)([O-])OC[C@H]1O[C@@H](N2C=NC3=C2N=CN=C3N)[C@H](O)[C@@H]1OP(=O)([O-])[O-])[C@@H](O)C(=O)NCCC(=O)NCCS
Status: approved, chemically balanced.

Enzymes curated in Swiss-Prot (5 proteins, 3 organisms):
- Mus musculus (Mouse): Mogat2, 2-acylglycerol O-acyltransferase 2 (Q80W94; physiological direction left-to-right; experimental; PMID:12730219); Mogat1, 2-acylglycerol O-acyltransferase 1 (Q91ZV4; physiological direction left-to-right; curator inference; PMID:12621063)
- Bos taurus (Bovine): MOGAT1, 2-acylglycerol O-acyltransferase 1 (Q70VZ7; physiological direction left-to-right; by similarity)
- Homo sapiens (Human): MOGAT2, 2-acylglycerol O-acyltransferase 2 (Q3SYC2; physiological direction left-to-right; curator inference; PMID:12621063); MOGAT1, 2-acylglycerol O-acyltransferase 1 (Q96PD6; physiological direction left-to-right; by similarity)

Literature: PMID:12621063, PMID:12730219

These participants make up RHEA:38123: 1-hexadecanoylglycerol + (9Z)-octadecenoyl-CoA = 1-hexadecanoyl-2-(9Z-octadecenoyl)-glycerol + CoA
Specific form of: a 1-acylglycerol + an acyl-CoA = a 1,2-diacylglycerol + CoA (RHEA:39943)
